Pathway: L-histidine biosynthesis
Organism: Mycolicibacterium vanbaalenii (strain DSM 7251 / JCM 13017 / BCRC 16820 / KCTC 9966 / NRRL B-24157 / PYR-1) (Mycobacterium vanbaalenii)

Class: Amino-acid biosynthesis

Sub-pathway: L-histidine from 5-phospho-alpha-D-ribose 1-diphosphate
Step 2 of 9: Phosphoribosyl-ATP pyrophosphatase, gene hisE (Mvan_3471), UniProt A1TAR6, EC 3.6.1.31
  1-(5-phospho-beta-D-ribosyl)-ATP + H2O = 1-(5-phospho-beta-D-ribosyl)-5'-AMP + diphosphate + H(+) [RHEA:22828]
  Location: Cytoplasm
  Evidence for the pathway: by sequence model
Step 3 of 9: Phosphoribosyl-AMP cyclohydrolase, gene hisI (Mvan_2811), UniProt A1T8W8, EC 3.5.4.19
  1-(5-phospho-beta-D-ribosyl)-5'-AMP + H2O = 1-(5-phospho-beta-D-ribosyl)-5-[(5-phospho-beta-D-ribosylamino)methylideneamino]imidazole-4-carboxamide [RHEA:20049]
  Cofactors: Mg(2+), Zn(2+)
  Location: Cytoplasm
  Evidence for the pathway: by sequence model
Step 4 of 9: Phosphoribosyl isomerase A, gene priA (Mvan_2808), UniProt A1T8W5, EC 5.3.1.16, 5.3.1.24
  1-(5-phospho-beta-D-ribosyl)-5-[(5-phospho-beta-D-ribosylamino)methylideneamino]imidazole-4-carboxamide = 5-[(5-phospho-1-deoxy-D-ribulos-1-ylimino)methylamino]-1-(5-phospho-beta-D-ribosyl)imidazole-4-carboxamide [RHEA:15469]
  N-(5-phospho-beta-D-ribosyl)anthranilate = 1-(2-carboxyphenylamino)-1-deoxy-D-ribulose 5-phosphate [RHEA:21540]
  Location: Cytoplasm
  Function: Involved in both the histidine and tryptophan biosynthetic pathways.
  Evidence for the pathway: by sequence model
Step 5 of 9: Imidazole glycerol phosphate synthase subunit HisF, gene hisF (Mvan_2810), UniProt A1T8W7, EC 4.3.2.10
  5-[(5-phospho-1-deoxy-D-ribulos-1-ylimino)methylamino]-1-(5-phospho-beta-D-ribosyl)imidazole-4-carboxamide + L-glutamine = D-erythro-1-(imidazol-4-yl)glycerol 3-phosphate + 5-amino-1-(5-phospho-beta-D-ribosyl)imidazole-4-carboxamide + L-glutamate + H(+) [RHEA:24793]
  Location: Cytoplasm
  Function: IGPS catalyzes the conversion of PRFAR and glutamine to IGP, AICAR and glutamate. The HisF subunit catalyzes the cyclization activity that produces IGP and AICAR from PRFAR using the ammonia provided by the HisH subunit.
  Evidence for the pathway: by sequence model
Step 6 of 9: Imidazoleglycerol-phosphate dehydratase, gene hisB (Mvan_2806), UniProt A1T8W3, EC 4.2.1.19
  D-erythro-1-(imidazol-4-yl)glycerol 3-phosphate = 3-(imidazol-4-yl)-2-oxopropyl phosphate + H2O [RHEA:11040]
  Location: Cytoplasm
  Evidence for the pathway: by sequence model
Step 7 of 9: Histidinol-phosphate aminotransferase, gene hisC (Mvan_2805), UniProt A1T8W2, EC 2.6.1.9
  L-histidinol phosphate + 2-oxoglutarate = 3-(imidazol-4-yl)-2-oxopropyl phosphate + L-glutamate [RHEA:23744]
  Cofactors: pyridoxal 5'-phosphate
  Evidence for the pathway: by sequence model
